NtcB regulon
Cyanothece sp. PCC 8801, RegPrecise 3

Biological process: Nitrogen assimilation
Effector: Nitrite
Regulator family: LysR
Regulator locus tag: PCC8801_2329
Regulog: NtcB - Cyanobacteria
Regulator type: Transcription factor
Regulation mode: activator (repressor)
Size: 9 genes in 4 operons
Method: comparative genomics reconstruction; positions are relative to the first gene's start codon

Regulated operons:
- nrtA-nrtB-nrtC-nrtD. Sites: ATGCAAAAACCACAT at -235 (score 4.5); ATGCTTTTATTGCAA at -213 (score 4). Genes: nrtA (PCC8801_4396): nitrate/nitrite ABC transport system, substrate-binding protein; nrtB (PCC8801_4395): nitrate/nitrite ABC transport system, permease protein; nrtC (PCC8801_4394): nitrate/nitrite ABC transport system, ATP-binding protein; nrtD (PCC8801_4393): nitrate/nitrite ABC transport system, ATP-binding protein.
- nirA-nrtP. Site: ATGCAAAATAATCAT at -126 (score 3.9). Genes: nirA (PCC8801_2468): ferredoxin--nitrite reductase; nrtP (PCC8801_2467): nitrate/nitrite transporter.
- psbL-psbJ. Site: ATGCAATTTATTCAA at -30 (score 4.3). Genes: psbL (PCC8801_4145): photosystem II protein L; psbJ (PCC8801_4144): photosystem II protein J.
- psbM. Site: ATGCGGAACCTGTAT at -249 (score 4.2). Genes: psbM (PCC8801_2861): photosystem II reaction centre M protein.
